TMC4 (Homo sapiens): relations recorded in Comparative Toxicogenomics Database
Pathway Commons computed the links between genes from records about chemicals. Many just mean that two genes share a chemical or a treatment in the cited papers.

TMC4 has its expression controlled by TGFB1 [PMID 30165855].
TMC4 is affected by 17beta-estradiol [PMID 30165855]; Resveratrol [PMID 19167446]; S-(1,2-dichlorovinyl)-L-cysteine [PMID 35811015]; acrylamide [PMID 32763439]; aristolochic acid A [PMID 33212167]; benzo[a]pyrene [PMID 27901495]; benzo[e]pyrene [PMID 30157460]; butanal [PMID 26079696]; calcitriol [PMID 21592394, 26485663]; coumestrol [PMID 19167446]; hydrogen peroxide [PMID 20044591]; lipopolysaccharide [PMID 35811015]; methapyrilene [PMID 30157460]; nickel atom [PMID 24768652, 25583101]; ozone [PMID 35430440]; propanal [PMID 26079696]; silicon dioxide [PMID 25895662]; sodium arsenite [PMID 34032870]; testosterone [PMID 19693291, 21592394]; valproic acid [PMID 28001369, 29154799].